# PHD finger protein 13
KEGG ortholog K27473
Symbol: PHF13

Functional classification:
KEGG Orthology (KO) > Brite Hierarchies > Protein families: genetic information processing > Chromosome and associated proteins
Chromosome and associated proteins > Eukaryotic type > Histone modification proteins > Other histone modification proteins

Genes in model organisms:
Homo sapiens (human): PHF13
Mus musculus (house mouse): Phf13
Rattus norvegicus (rat): Phf13
Danio rerio (zebrafish): phf13

Cross-references:
GO: 0035064 0140463

References:
Kinkley S et al. SPOC1: a novel PHD-containing protein modulating chromatin structure and mitotic chromosome condensation. J Cell Sci 122:2946-56 (2009) PMID:19638409
Mund A et al. SPOC1 modulates DNA repair by regulating key determinants of chromatin compaction and DNA damage response. Nucleic Acids Res 40:11363-79 (2012) PMID:23034801
